Busulfan
Mus musculus, Comparative Toxicogenomics Database, MeSH D002066

Busulfan results in decreased expression of mRNA:
- Cdk2, Cdk4, Fasl, Kit, Rad51, Stra8 (PMID 15388331)
- Ar, Creb1, Plcz1 (PMID 39081119)
- Cldn11, Gja1, Ocln (PMID 35533795)
- Gpx4, Slc7a11 (PMID 38220133)
- Nanos2, Nanos3 (PMID 26524245)

Busulfan results in decreased expression of protein:
- Gpx4, Nfe2l2, Slc40a1, Tfrc (PMID 32416107)
- Cat, Fshb, Lhb (PMID 38123000)
- Cldn11, Gja1, Ocln (PMID 35533795)
- Fth1, Slc7a11, Sqstm1 (PMID 38220133)
- Nanos2 (PMID 26524245)

Busulfan results in increased expression of protein:
- Atf4, Ddit3, Hspa5 (PMID 35533795)
- Becn1, Map1lc3b, Ncoa4 (PMID 38220133)
- Sat2 (PMID 28578006)

Busulfan results in increased expression of mRNA:
- Cdkn2a (PMID 14500376)
- Gdnf (PMID 22082982)
- Ptgs2 (PMID 32416107)
- Sat2 (PMID 28578006)
- Zbtb16 (PMID 26524245)

Busulfan affects the expression of mRNA:
- Col4a1, Lama1, Lama4 (PMID 15941629)
- Gdnf (PMID 20684317)
- Phb1 (PMID 15388331)

Busulfan results in increased phosphorylation of protein:
- Eif2ak3, Eif2s1 (PMID 35533795)

Busulfan results in decreased phosphorylation of protein:
- Rb1 (PMID 15388331)

Interactions in context:
- ADRB2 protein results in decreased susceptibility to Busulfan (PMID 7202579)
- 4-phenylbutyric acid inhibits the reaction [Busulfan results in increased expression of ATF4 protein] (PMID 35533795)
- 3-methyladenine inhibits the reaction [Busulfan results in increased expression of BECN1 protein] (PMID 38220133)
- 4-phenylbutyric acid inhibits the reaction [Busulfan results in decreased expression of CLDN11 protein] (PMID 35533795)
- 4-phenylbutyric acid inhibits the reaction [Busulfan results in increased expression of DDIT3 protein] (PMID 35533795)
- 4-phenylbutyric acid inhibits the reaction [Busulfan results in increased phosphorylation of EIF2AK3 protein] (PMID 35533795)
- 4-phenylbutyric acid inhibits the reaction [Busulfan results in increased phosphorylation of EIF2S1 protein] (PMID 35533795)
- 3-methyladenine inhibits the reaction [Busulfan results in decreased expression of FTH1 protein] (PMID 38220133)
- 4-phenylbutyric acid inhibits the reaction [Busulfan results in decreased expression of GJA1 protein] (PMID 35533795)
- 3-methyladenine inhibits the reaction [Busulfan results in decreased expression of GPX4 protein] (PMID 38220133)
- Busulfan results in decreased expression of and results in decreased activity of GPX4 protein (PMID 32416107)
- Deferoxamine inhibits the reaction [Busulfan results in decreased expression of GPX4 mRNA] (PMID 38220133)
- Deferoxamine inhibits the reaction [Busulfan results in decreased expression of GPX4 protein] (PMID 32416107, 38220133)
- ferrostatin-1 inhibits the reaction [Busulfan results in decreased expression of and results in decreased activity of GPX4 protein] (PMID 32416107)
- ferrostatin-1 inhibits the reaction [Busulfan results in decreased expression of GPX4 protein] (PMID 38220133)
- sulforaphane inhibits the reaction [Busulfan results in decreased expression of and results in decreased activity of GPX4 protein] (PMID 32416107)
- 4-phenylbutyric acid inhibits the reaction [Busulfan results in increased expression of HSPA5 protein] (PMID 35533795)
- 3-methyladenine inhibits the reaction [Busulfan results in increased expression of MAP1LC3B protein] (PMID 38220133)
- 3-methyladenine inhibits the reaction [Busulfan results in increased expression of NCOA4 protein] (PMID 38220133)
- Deferoxamine inhibits the reaction [Busulfan results in decreased expression of NFE2L2 protein] (PMID 32416107)
- ferrostatin-1 inhibits the reaction [Busulfan results in decreased expression of NFE2L2 protein] (PMID 32416107)
- sulforaphane inhibits the reaction [Busulfan results in decreased expression of NFE2L2 protein] (PMID 32416107)
- 4-phenylbutyric acid inhibits the reaction [Busulfan results in decreased expression of OCLN protein] (PMID 35533795)
- ferrostatin-1 inhibits the reaction [Busulfan results in increased expression of PTGS2 mRNA] (PMID 32416107)
- Deferoxamine inhibits the reaction [Busulfan results in decreased expression of SLC40A1 protein] (PMID 32416107)
- ferrostatin-1 inhibits the reaction [Busulfan results in decreased expression of SLC40A1 protein] (PMID 32416107)
- sulforaphane inhibits the reaction [Busulfan results in decreased expression of SLC40A1 protein] (PMID 32416107)
- 3-methyladenine inhibits the reaction [Busulfan results in decreased expression of SLC7A11 protein] (PMID 38220133)
- Deferoxamine inhibits the reaction [Busulfan results in decreased expression of SLC7A11 protein] (PMID 38220133)
- ferrostatin-1 inhibits the reaction [Busulfan results in decreased expression of SLC7A11 mRNA] (PMID 38220133)
- ferrostatin-1 inhibits the reaction [Busulfan results in decreased expression of SLC7A11 protein] (PMID 38220133)
- 3-methyladenine inhibits the reaction [Busulfan results in decreased expression of SQSTM1 protein] (PMID 38220133)
- Deferoxamine promotes the reaction [Busulfan results in decreased expression of TFRC protein] (PMID 32416107)

Effects on cell and tissue processes:
- Busulfan results in increased apoptotic process, in Seminiferous Tubules, Sertoli Cells (PMID 35533795)
- Busulfan affects autophagy, in Testis, Cell Line (PMID 38220133)
- 4-phenylbutyric acid inhibits the reaction [Busulfan results in decreased cellular metabolic process], in Sertoli Cells, Cell Line (PMID 35533795)
- Busulfan results in decreased cellular metabolic process, in Sertoli Cells, Cell Line (PMID 35533795)
- Busulfan results in decreased cellular metabolic process, in Epididymis, Spermatozoa (PMID 38123000)
- Busulfan results in increased detection of oxidative stress, in Testis (PMID 38123000)
- [Busulfan results in increased detection of oxidative stress] which results in increased abundance of Malondialdehyde, in Testis (PMID 38123000)
- Busulfan affects establishment of Sertoli cell barrier, in Testis (PMID 35533795)
- Busulfan results in increased ferroptosis, in Testis (PMID 32416107)
- Busulfan affects lipid catabolic process, in Testis (PMID 32416107)
- [Busulfan affects lipid catabolic process] which results in increased abundance of Malondialdehyde, in Testis (PMID 32416107)
- Deferoxamine inhibits the reaction [[Busulfan affects lipid catabolic process] which results in increased abundance of Malondialdehyde], in Testis (PMID 32416107)
- ferrostatin-1 inhibits the reaction [[Busulfan affects lipid catabolic process] which results in increased abundance of Malondialdehyde], in Testis (PMID 32416107)
- Busulfan results in decreased male germ-line stem cell population maintenance, in Testis (PMID 28578006)
- 3-methyladenine inhibits the reaction [[Busulfan affects membrane lipid catabolic process] which results in increased abundance of Malondialdehyde], in Testis, Cell Line (PMID 38220133)
- 3-methyladenine inhibits the reaction [[Busulfan affects membrane lipid catabolic process] which results in increased abundance of Malondialdehyde], in Testis (PMID 38220133)
- [Busulfan affects membrane lipid catabolic process] which results in increased abundance of Malondialdehyde, in Testis, Cell Line (PMID 38220133)
- [Busulfan affects membrane lipid catabolic process] which results in increased abundance of Malondialdehyde, in Testis (PMID 38220133)
- Deferoxamine inhibits the reaction [[Busulfan affects membrane lipid catabolic process] which results in increased abundance of Malondialdehyde], in Testis, Cell Line (PMID 38220133)
- ferrostatin-1 inhibits the reaction [[Busulfan affects membrane lipid catabolic process] which results in increased abundance of Malondialdehyde], in Testis, Cell Line (PMID 38220133)
- Busulfan affects NADP biosynthetic process, in Testis (PMID 32416107)
- [Busulfan affects NADP biosynthetic process] which affects the abundance of NADP, in Testis (PMID 32416107)
- Deferoxamine inhibits the reaction [[Busulfan affects NADP biosynthetic process] which affects the abundance of NADP], in Testis (PMID 32416107)
- ferrostatin-1 inhibits the reaction [[Busulfan affects NADP biosynthetic process] which affects the abundance of NADP], in Testis (PMID 32416107)
- [Busulfan results in increased expression of SAT2 protein] which results in increased negative regulation of cell population proliferation, in Sertoli Cells, Cell Line (PMID 28578006)
- [Busulfan results in increased expression of SAT2 protein] which results in increased negative regulation of mitotic cell cycle, in Sertoli Cells, Cell Line (PMID 28578006)
- 3-methyladenine inhibits the reaction [Busulfan results in increased positive regulation of ferroptosis], in Testis, Cell Line (PMID 38220133)
- 3-methyladenine inhibits the reaction [Busulfan results in increased positive regulation of ferroptosis], in Testis (PMID 38220133)
- Busulfan results in increased positive regulation of ferroptosis, in Testis, Cell Line (PMID 38220133)
- Busulfan results in increased positive regulation of ferroptosis, in Testis (PMID 38220133)
- Busulfan results in decreased positive regulation of flagellated sperm motility, in Spermatozoa (PMID 26524245)
- Busulfan affects reactive oxygen species metabolic process, in Testis (PMID 32416107)
- [Busulfan affects reactive oxygen species metabolic process] which results in increased abundance of Reactive Oxygen Species, in Testis (PMID 32416107)
- [Busulfan affects reactive oxygen species metabolic process] which results in increased abundance of Reactive Oxygen Species, in Testis, Cell Line (PMID 38220133)
- Deferoxamine inhibits the reaction [[Busulfan affects reactive oxygen species metabolic process] which results in increased abundance of Reactive Oxygen Species], in Testis (PMID 32416107)
- Deferoxamine inhibits the reaction [[Busulfan affects reactive oxygen species metabolic process] which results in increased abundance of Reactive Oxygen Species], in Testis, Cell Line (PMID 38220133)
- ferrostatin-1 inhibits the reaction [[Busulfan affects reactive oxygen species metabolic process] which results in increased abundance of Reactive Oxygen Species], in Testis (PMID 32416107)
- ferrostatin-1 inhibits the reaction [[Busulfan affects reactive oxygen species metabolic process] which results in increased abundance of Reactive Oxygen Species], in Testis, Cell Line (PMID 38220133)
- Busulfan results in decreased spermatid development, in Testis, Spermatids (PMID 39081119)
- Busulfan affects spermatogenesis, in Testis (PMID 32416107)
- Busulfan affects spermatogenesis, in Testis, Spermatogonia (PMID 35533795)
- Busulfan affects spermatogenesis, in Epididymis (PMID 35533795)
- Busulfan affects spermatogenesis, in Epididymis, Spermatozoa (PMID 38123000)
- Busulfan results in decreased spermatogenesis, in Testis, Spermatozoa (PMID 39081119)
- Deferoxamine inhibits the reaction [Busulfan affects spermatogenesis], in Testis (PMID 32416107)
- ferrostatin-1 inhibits the reaction [Busulfan affects spermatogenesis], in Testis (PMID 32416107)
- sulforaphane inhibits the reaction [Busulfan affects spermatogenesis], in Testis (PMID 32416107)
- Busulfan results in decreased sperm motility, in Testis (PMID 32416107)
- Busulfan results in decreased sperm motility, in Epididymis (PMID 35533795)
- Busulfan results in decreased sperm motility, in Epididymis, Spermatozoa (PMID 38123000)
- Busulfan results in decreased sperm motility, in Testis, Spermatozoa (PMID 39081119)
- Deferoxamine inhibits the reaction [Busulfan results in decreased sperm motility], in Testis (PMID 32416107)
- ferrostatin-1 inhibits the reaction [Busulfan results in decreased sperm motility], in Testis (PMID 32416107)
- sulforaphane inhibits the reaction [Busulfan results in decreased sperm motility], in Testis (PMID 32416107)
- Busulfan affects testosterone biosynthetic process, in Plasma (PMID 38123000)
- [Busulfan affects testosterone biosynthetic process] which results in decreased abundance of Testosterone, in Plasma (PMID 38123000)
- Busulfan results in increased vacuole organization, in Seminiferous Tubules, Sertoli Cells (PMID 35533795)
